NCL
Organism: Homo sapiens
Identifier: P19338
Protein name: Nucleolin

Regulation collected from pathway and interaction resources:
- CDK1 (Cyclin-dependent kinase 1) acts on NCL [HPRD, Kinexus, NetworKIN, PhosphoSite, iPTMnet, phosphoELM; PMID 17570479, 18669648, 21998300]
- CSNK2A2 (Casein kinase II subunit alpha') acts on NCL [HINT, HPRD, Lit-BM-17, NetworKIN, PhosphoPoint; PMID 35271311, 8663258, 17570479]
- MDK (Midkine) acts on NCL [CellChatDB, Cellinker, HPRD, SPIKE; PMID 28356350, 12147681, 16713569]
- CDK2 (Cyclin-dependent kinase 2) acts on NCL [HPRD, PhosphoSite, iPTMnet, phosphoELM; PMID 29440146, 30320343]
- MAP3K1 (Mitogen-activated protein kinase kinase kinase 1) acts on NCL [PhosphoPoint, SPIKE; PMID 14743216, 17145710]
- MAP3K14 (Mitogen-activated protein kinase kinase kinase 14) acts on NCL [PhosphoPoint, SPIKE; PMID 14743216, 17145710]
- PRKAA1 (5'-AMP-activated protein kinase catalytic subunit alpha-1) acts on NCL [PhosphoSite, Sparser; PMID 31182601, 33987205]
- PRKCZ (Protein kinase C zeta type) activates NCL [HPRD, PhosphoPoint, SPIKE, Wang; PMID 9388266, 16189514]
- PTN (Pleiotrophin) acts on NCL [CellChatDB, Cellinker; PMID 25620911, 28356350]
- RPL11 (Large ribosomal subunit protein uL5) inhibits NCL [HINT, Wang; PMID 33961781, 35271311]
- ATR (Serine/threonine-protein kinase ATR) acts on NCL [SPIKE; PMID 18077418]
- CSNK2A1 (Casein kinase II subunit alpha) acts on NCL [HPRD, PhosphoPoint; PMID 8663258]
- MYC (Myc proto-oncogene protein) activates (majority of sources) or inhibits NCL [SPIKE, Wang; PMID 17093053]
- PTEN (Phosphatidylinositol 3,4,5-trisphosphate 3-phosphatase and dual-specificity protein phosphatase PTEN) activates NCL [SIGNOR; PMID 28332494]
- PTP4A3 (Protein tyrosine phosphatase type IVA 3) acts on NCL [DEPOD; PMID 20860603]
- Signalling regulators without a cited paper, each activates NCL: ACTL6A, AURKB, CREBBP, EP300, FGR, KAT5, RUVBL1, RUVBL2, TRRAP [Wang]; AKT1 [PhosphoNetworks, PhosphoSite, Wang]; BUB1, CDK4, MAPK8, PRKCI, STK17A [PhosphoNetworks, Wang]
- Signalling regulators without a cited paper, each acts on NCL: ATM [SPIKE]; CDC7 [PhosphoSite]
- Signalling regulators without a cited paper, each inhibits NCL: MAX [Wang]
- MYC (Myc proto-oncogene protein) induces transcription of NCL [DoRothEA-A, DoRothEA-reviews, ENCODE-proximal, ExTRI, HTRI, HTRIdb, IntAct, RegNetwork, TFactS, TRED, DoRothEA confidence A; PMID 10606642, 11983916, 12695333, 14519204, 24951594, 25018006]
- MYBL1 (Myb-related protein A) induces transcription of NCL [RegNetwork, TRED, TRRUST, DoRothEA confidence A; PMID 10660576]
- MYBL2 (Myb-related protein B) induces transcription of NCL [TRRUST, DoRothEA confidence D; PMID 10660576]
- SIN3B (Paired amphipathic helix protein Sin3b) induces transcription of NCL [IntAct; PMID 24951594]
- Transcription factors without a cited paper, each regulates transcription of NCL: E2F4 [ARACNe-GTEx, PAZAR, RegNetwork, TRED, DoRothEA confidence A]
- Phosphorylation at Ser67 by CDK2 [HPRD, PhosphoSite, phosphoELM]
- Phosphorylation at Thr76 by CDC7 [PhosphoSite]; CDK2 [HPRD, PhosphoSite, phosphoELM]
- Dephosphorylation at Thr84 by PTEN [SIGNOR; PMID 28332494]
- Phosphorylation at Thr121 by CDK1 [HPRD, KEA, PhosphoSite, phosphoELM; PMID 18669648]; CDC7 [PhosphoSite]; CDK2 [HPRD, PhosphoSite, phosphoELM]
- Phosphorylation at Ser328 by PRKAA1 [PhosphoSite, Sparser; PMID 33987205]
- Phosphorylation at Thr641 by CDK1 [PhosphoSite]; AKT1 [PhosphoSite]
- Phosphorylation at Thr707 by CDK1 [PhosphoSite]; AKT1 [PhosphoSite]
- Binding partners, no direction known: ADAP1 [HINT, HPRD, SPIKE; PMID 12565890, 18298663, 16189514]; CASP8 [DOMINO, SPIKE; PMID 17290218]; CD3E [HPRD, NetPath, SPIKE, Wang; PMID 11115514]; COL18A1 [IntAct, Lit-BM-17; PMID 17615292, 19877579]; GRB2 [HINT, Lit-BM-17, SPIKE; PMID 12577067, 20936779, 17145710]; GZMA [HPRD, SPIKE; PMID 1860869, 16189514]; NCL [BioGRID, Lit-BM-17; PMID 25313645, 21575138]; NDRG1 [HPRD, SPIKE; PMID 17220478, 17145710]; NPM1 [HINT, HPRD, IntAct, Lit-BM-17, SPIKE; PMID 33961781, 35271311, 8620867, 10503877, 21048921, 16648475, 20431927, 16189514]; NR3C1 [HPRD, SPIKE; PMID 11162542, 8530516, 16189514]; POU5F1 [BioGRID, Lit-BM-17; PMID 21048921, 21151833]; PPM1D [HPRD, SPIKE; PMID 12185196]; S100A11 [HPRD, SPIKE; PMID 14623863, 16189514]; SSB [HINT, HPRD; PMID 12096904, 18292223]; STAU1 [HPRD, InnateDB, SPIKE; PMID 15121898, 16049941, 17145710]; TOP1 [HINT, HPRD, MPPI, SPIKE; PMID 10967121, 15848144, 8567649, 9512561, 17145710]; TP53 [HINT, HPRD, Lit-BM-17, SPIKE; PMID 12138209, 22103682, 26238070, 16713569]

Intercellular roles and location: intracellular, plasma membrane, receptor
NetPath pathways: T Cell Receptor (TCR)